MNXR143496: NADH:menaquinone oxidoreductase

Reaction: NADH (MNXM10) + H(+) (MNXM1) + Menaquinone (MNXM97071) = Menaquinol (MNXM736184) + NAD(+) (MNXM8)
Mass and charge balanced.
Compounds:
- NADH (MNXM10; chebi:57945), C21H27N7O14P2, charge -2, SMILES NC(=O)C1=CN([C@@H]2O[C@H](COP(=O)([O-])OP(=O)([O-])OC[C@H]3O[C@@H](N4C=NC5=C4N=CN=C5N)[C@H](O)[C@@H]3O)[C@@H](O)[C@H]2O)C=CC1
- H(+) (MNXM1; mnx:PROTON), H, charge 1, SMILES [H+]
- Menaquinone (MNXM97071; keggC:C00828), C21H24O2, charge 0, SMILES CC(C)=CCC/C(C)=C/CC1=C(C)C(=O)C2=CC=CC=C2C1=O
- Menaquinol (MNXM736184; keggC:C05819), C21H26O2, charge 0, SMILES CC(C)=CCC/C(C)=C/CC1=C(O)C2=CC=CC=C2C(O)=C1C
- NAD(+) (MNXM8; chebi:57540), C21H26N7O14P2, charge -1, SMILES NC(=O)C1=CC=C[N+]([C@@H]2O[C@H](COP(=O)([O-])OP(=O)([O-])OC[C@H]3O[C@@H](N4C=NC5=C4N=CN=C5N)[C@H](O)[C@@H]3O)[C@@H](O)[C@H]2O)=C1
EC numbers: 1.6.5.2 (NAD(P)H dehydrogenase (quinone))

The same reaction in each source database:
- KEGG R02964 (NADH:menaquinone oxidoreductase): Menaquinone + H+ + NADH <=> Menaquinol + NAD+
